Organism: Mus musculus

Receptors in cell-cell communication lists:
Cd4 (T-cell surface glycoprotein CD4): listed by OmniPath ligrecextra; stimulation

Ligand: O35424